9'-cis-neurosporene (cpd23377) in ModelSEED biochemistry

formula C40H58, charge 0, mass 538.0; SMILES CC(C)=CCC/C(C)=C/C=C/C(C)=C/C=C/C(C)=C/C=C/C=C(C)/C=C/C=C(/C)CC/C=C(\C)CCC=C(C)C; InChIKey ATCICVFRSJQYDV-NMDVFZMRSA-N

MetaCyc CPD-12368

Formed in:
- 7,9,9'-tricis-Neurosporene <=> 9'-cis-neurosporene (rxn21783, EC 5.2.1.-)
Consumed in:
- O2 + 9'-cis-neurosporene + Donor-H2 <=> 2 H2O + Acceptor + 7',9'-cis-lycopene (rxn21784, EC 1.3.5.6)